# Sulfofructose kinase (yihV, b3883, UniProt P32143)

Organism: Escherichia coli K-12 MG1655
EC: 2.7.1.184
General function: organic cyclic compound catabolic process
Specific function: Phosphorylates 6-deoxy-6-sulfo-D-fructose (SF) to 6-deoxy-6-sulfo-D-fructose 1-phosphate (SFP).

## Gene Ontology
Function: 6-deoxy-6-sulfofructose kinase activity; 6-sulfoquinovose(1-) catabolic process; ATP binding; carbohydrate phosphorylation; D-ribose metabolic process; organic cyclic compound catabolic process; ribokinase activity